Pathway: coenzyme A biosynthesis
Organism: Campylobacter jejuni subsp. jejuni serotype O:6 (strain 81116 / NCTC 11828)

Class: Cofactor biosynthesis

Sub-pathway: CoA from (R)-pantothenate
Step 4 of 5: Phosphopantetheine adenylyltransferase, gene coaD (C8J_0718), UniProt A8FLI0, EC 2.7.7.3
  (R)-4'-phosphopantetheine + ATP + H(+) = 3'-dephospho-CoA + diphosphate [RHEA:19801]
  Cofactors: Mg(2+)
  Location: Cytoplasm
  Function: Reversibly transfers an adenylyl group from ATP to 4'-phosphopantetheine, yielding dephospho-CoA (dPCoA) and pyrophosphate.
  Evidence for the pathway: by sequence model
